beta-ketoadipate enol-lactone hydrolase (pcaD, PA0231)

Organism: Pseudomonas aeruginosa PAO1
Location: Unknown
General function: carbon utilization, cellular catabolic process, beta-ketoadipate pathway
Specific function: 3-oxoadipate enol-lactonase activity

Gene Ontology
Function: 3-oxoadipate enol-lactonase activity
Process: carbon utilization; cellular catabolic process; beta-ketoadipate pathway